hsa-miR-7155-3p
Homo sapiens, miRTarBase

Content: experimentally tested microRNA to target interactions; genes are those of the organism named

Weak evidence from HITS-CLIP, PMID 19536157 (1):
- RPP14 (ribonuclease P/MRP subunit p14)

Weak evidence from HITS-CLIP, PMID 23313552 (3):
ALG1 ZC3H4 MRPS25

Weak evidence from HITS-CLIP, PMID 23824327 (9):
- ATXN7L3 (ataxin 7 like 3)
- DVL1 (dishevelled segment polarity protein 1)
- ETV3 (ETS variant transcription factor 3)
- FOXK1 (forkhead box K1)
- LRRC3C (leucine rich repeat containing 3C)
- NANOS1 (nanos C2HC-type zinc finger 1)
- POLR3G (RNA polymerase III subunit G)
- PXMP4 (peroxisomal membrane protein 4)
- SLC25A33 (solute carrier family 25 member 33)

Weak evidence from HITS-CLIP, PMID 27418678 (3):
HOOK3, TSPAN31, ZNF786

Weak evidence from HITS-CLIP, PMID 28735896 (1):
ITPA

Weak evidence from PAR-CLIP, PMID 20371350 (4):
ATM, LRRC58, TOMM40, TXLNG

Weak evidence from PAR-CLIP, PMID 21572407 (1):
SRPRB

Weak evidence from PAR-CLIP, PMID 22012620 (4):
NRF1, PLEKHA2, S100A2, ZNF81

Weak evidence from PAR-CLIP, PMID 22100165 (1):
TGFA

Weak evidence from PAR-CLIP, PMID 22291592 (2):
- BTRC (beta-transducin repeat containing E3 ubiquitin protein ligase)
- STK40 (serine/threonine kinase 40)

Weak evidence from PAR-CLIP, PMID 23446348 (2):
- BTG3 (BTG anti-proliferation factor 3)
- LSM3 (LSM3 homolog, U6 small nuclear RNA and mRNA degradation associated)

Weak evidence from PAR-CLIP, PMID 23592263 (16):
LYPLA2, DCAF7, SLC7A5, LMBR1L, YRDC, SHMT2, LASP1, DYNLL1, EIF3CL, CRY2, UGCG, BTBD3, KIF2C, ZFAND2B, PPM1F, EIF3C

Weak evidence from PAR-CLIP, PMID 23708386 (2):
EZHIP RTN2

Weak evidence from PAR-CLIP, PMID 24398324 (2):
- MSANTD2 (Myb/SANT DNA binding domain containing 2)
- PFN1 (profilin 1)

Weak evidence from PAR-CLIP, PMID 26701625 (3):
- RAB43 (RAB43, member RAS oncogene family)
- MYH9 (myosin heavy chain 9)
- SPRYD3 (SPRY domain containing 3)

Weak evidence from PAR-CLIP, PMID 27292025 (2):
- RNF126 (ring finger protein 126)
- ZNF585A (zinc finger protein 585A)
